Regulon: ZCF15 regulon
Organism: Candida albicans SC5314
Source: YEASTRACT+ (part 1 of 2)
Targets: 3060 genes: 3 with DNA binding evidence, 3057 with expression evidence, 0 with both
Sign: positive means that the factor raises the gene's expression
Systematic name: C4_02490W_A
Product: Zcf15p

ChIP-seq (direct evidence; PMID 27932543). Strain SC5314. Condition: YPD. Genes bound (3):
CR_05580C_A, PEP12, SPO75

RNA-seq analysis - WT vs TF Deletion (indirect evidence; PMID 27932543). Strain SN250. Condition: Overnight cultures were resuspended to OD600 = 0.1 in YPD, and allowed to grow for 4–6 hr to reach midexponential phase (OD600 = 0.6–0.8). Cells were cold methanol quenched 15 min post the addition of 5 mM H2O2. The expression of the diferent strains were profiled upon exposure to 5 mM H2O2, after 15 min. Transcription factor gene deletion. Genes positively regulated (466):
AAH1, ACS1, ADE13, ADE17, ADE5,7, ADH5, ADK1, ALD6, ALO1, AMO1, APA2, AQY1, ARE2, ARF1, ARP9, ASC1, ASG1, ATC1, ATP6, AYR2, BFR1, BIG1, BLP1, BUB3, C1_00210C_A,
C1_00420W_A, C1_01360C_A, C1_01750W_A, C1_01840C_A, C1_01930W_A, C1_02020W_A, C1_03490W_A, C1_03620C_A, C1_03750W_A, C1_04580C_A, C1_04590W_A, C1_05540C_A, C1_05670W_A, C1_05720W_A, C1_06630W_A, C1_06870C_A, C1_07160C_A, C1_07690C_A, C1_07840W_A, C1_08240C_A, C1_08350C_A, C1_08470W_A, C1_08760W_A, C1_08800W_A, C1_08830C_A,
MNN47, C1_09650W_A, C1_09810W_A, C1_10820C_A, C1_10890C_A, C1_11080W_A, C1_11850W_A, C1_11860W_A, C1_12370W_A, C1_12910W_A, C1_12980W_A, C1_13040C_A, C1_13330C_A, APL1, C2_00320W_A, C2_00690W_A, C2_00760C_A, C2_01030W_A, C2_01250W_A, C2_02420C_A, C2_02930C_A, C2_03260W_A, C2_03560C_A, C2_03760C_A, C2_03830W_A,
C2_04070C_A, C2_05300C_A, C2_05410W_A, C2_05820W_A, C2_05860C_A, C2_06400C_A, C2_06570C_A, HSH49, SNF12, C2_07290W_A, C2_07420W_A, C2_07550W_A, C2_08100W_A, C2_08160C_A, C2_08380C_A, C2_08390W_A, FPK1, C2_09710C_A, MIG2, C2_10800W_A, C3_00610W_A, C3_01280W_A, C3_01540W_A, SCM3, C3_01850W_A,
C3_01940C_A, C3_02410C_A, C3_03440C_A, C3_05090C_A, C3_05400C_A, C3_05450C_A, C3_06140W_A, C3_06270C_A, C3_06280W_A, C3_06700C_A, C3_06920W_A, C3_07490W_A, C4_00580W_A, C4_00950C_A, SMF11, C4_01240C_A, C4_01630C_A, C4_01660W_A, C4_01730C_A, C4_01760W_A, C4_01800W_A, C4_01970W_A, GPI14, C4_02110W_A, C4_02880C_A,
C4_03000C_A, C4_03200C_A, C4_03600C_A, C4_03960W_A, C4_04620C_A, C4_04720W_A, C4_04820C_A, C4_05380C_A, C4_06660W_A, C5_01040W_A, C5_01090C_A, C5_01290C_A, C5_01960C_A, C5_02580W_A, C5_02690W_A, C5_03480C_A, C5_03510C_A, C5_03780C_A, C5_03940C_A, C5_03970W_A, C5_04290C_A, C5_05200C_A, COR1, C6_00660C_A, C6_00760W_A,
C6_01420C_A, C6_01880W_A, C6_01980C_A, C6_02400W_A, C6_02560W_A, C6_02580W_A, C6_02990W_A, C6_03310W_A, C6_03320W_A, C6_03370W_A, C6_03390W_A, C6_03730C_A, C6_03800C_A, C6_04410C_A, C6_04420W_A, C6_04480C_A, C7_00340C_A, C7_00910C_A, C7_01440W_A, C7_01650W_A, C7_02600C_A, C7_02610C_A, C7_03200C_A, C7_03580C_A, C7_03660C_A,
C7_03830C_A, C7_04090C_A, C7_04200C_A, CAF16, CAM1, CAM1-1, CAN3, CAS5, CDC19, CDC20, CDC34, CDC45, CDC47, CDC5, CDC60, CEK1, CFL2, CIRT4B, CNT, COX13, COX15, COX5, COX6, COX8, COX9,
CRG1, CRH12, CRP1, CR_00310C_A, CR_00350W_A, CR_00750C_A, CR_01260W_A, CR_01440C_A, CR_02460W_A, CR_02570C_A, CR_02670C_A, CR_02770C_A, CR_03760W_A, CR_04140W_A, CR_04580W_A, CR_05210W_A, CR_06270W_A, CR_06570C_A, CR_07830C_A, UBC9, CR_09240C_A, CR_09330C_A, CR_09530C_A, CR_09590W_A, CR_09620C_A,
CR_09930W_A, CR_10060W_A, CR_10460W_A, CSP2, CTM1, CTP1, CYC1, CYT1, DAK2, DAP1, DBP5, DCR1, DEF1, DES1, DLD2, DOG1, DOT5, DUR1,2, EFT2, EGD1, EMP24, ENO1, ERD1, ERG1, ERG10,
ERG11, ERG12, ERG13, ERG20, ERG251, ERG5, ERG6, ERG9, ERP5, FAD2, FBP1, FCA1, FCY2, FCY21, FCY24, FGR17, FGR29, FMP27, FRS2, FUR1, GAL10, GAP5, GCV1, GCV3, GDH3,
GDS1, GIT4, GLC3, GLK1, GLK4, GLN1, GLT1, GLY1, GPD1, GPD2, GPI1, GPM1, GPM2, GPX2, GPX3, GSY1, GUS1, HEM13, HEM14, HEM3, HET1, HGT6, HGT7, HHT21, HIP1,
HIS1, HOM3, HRK1, HRT2, HTA1, HXK2, HYM1, IFA14, IFD6, IFE2, IFF11, IFF9, ILV1, ILV2, ILV3, ILV6, IRO1, ISN1, LEU2, LEU4, LYS12, MAE1, MCM1, MDH1-3, MMD1,
MNN1, MNN14, MNN21, C5_01700W_A, MRP20, MRPL10, MRPL40, MRPL8, MRPS9, MRV5, MTS1, MUM2, NAT4, NCE4, NCP1, NDT80, NTF2, NTH1, OFD1, OFR1, OLE1, OPT1, OPT3, ORF298, OSM1,
OST1, PAM17, PCK1, PDC11, PDX3, PFK1, PFK2, PFY1, PGA10, PGA45, PGA48, PGA52, PGK1, PGM2, PHO113, PHO15, PHO87, PHR2, PLB1, PMI1, PMM1, PMT4, PMT6, POL2, PRD1,
PRO1, PSA2, PSD1, PSF2, PTR22, QCR7, QDR1, RBK1, RCH1, RDN58, RHD1, RHR2, RIP1, RNR1, RNR21, RNR22, ROB1, RPL10A, RPL29, RPL8B, RPL9B, RPS1, RPS10, RPS15, RPS22A,
RPS23A, RPS3, RPS42, RPS7A, RRNL, SBP1, SCO1, SCS7, SCT1, SDH12, SDH2, SEC2, SES1, SFL2, SHA3, SHM2, SIM1, SIT1, SLC1, SLD1, SMF3, SMI1, SOD6, SPE1, SRT1,
STF2, SUN41, SUR2, SUV3, SYG1, TGL99, THR1, TIM22, TIM44, TMA19, TOS1, TOS4, TPI1, TPS1, TPS2, TPS3, TRY3, TUF1, UBA4, UCF1, UGA6, UGP1, ULP1, UPC2, URA1,
URA3, USO6, VAS1, VPH2, VTC4, WSC4, XYL2, YHB1, YHB4, YKE2, YPS7, YTH1, YWP1, ZCF15, ZCF24, ZSF1

RNA-seq analysis - WT vs TF Deletion (indirect evidence; PMID 27932543). Strain SN250. Condition: Overnight cultures were resuspended to OD600 = 0.1 in YPD, and allowed to grow for 4–6 hr to reach midexponential phase (OD600 = 0.6–0.8). Cells were cold methanol quenched 5 min post the addition of 5 mM H2O2.The expression of the diferent strains were profiled upon exposure to 5 mM H2O2 after 5 min. Transcription factor gene deletion. Genes positively regulated (651):
AAT1, ACS1, ADH2, ADK1, AGO1, ALD5, ALG6, ALI1, ALT1, AMO1, AMO2, AOX2, APA2, ARA1, ARC35, ARE2, ARF1, ARF3, ARO10, ARO8, ARP4, ARP8, ASE1, ATC1, ATG15,
ATG9, ATP6, ATP9, BLP1, BNA4, BPH1, BRO1, BUB3, C1_00210C_A, C1_00760W_A, GAC1, C1_01190C_A, C1_01360C_A, C1_01710W_A, C1_01750W_A, C1_01840C_A, C1_01950C_A, C1_02020W_A, C1_02320C_A, MNN44, C1_03120W_A, C1_03140W_A, C1_03400W_A, C1_03720C_A, C1_03750W_A,
C1_03940W_A, C1_04110W_A, C1_04560W_A, C1_04700C_A, C1_04780C_A, C1_04860W_A, C1_04960C_A, C1_05160C_A, C1_05550C_A, C1_05670W_A, C1_06300W_A, C1_06830W_A, C1_06840C_A, C1_06970C_A, C1_07100C_A, C1_07160C_A, C1_07320W_A, C1_07590C_A, C1_07840W_A, C1_07940W_A, C1_08080C_A, C1_08240C_A, C1_08350C_A, C1_08470W_A, C1_08490W_A,
YPK1, C1_08760W_A, C1_08800W_A, C1_08930C_A, C1_08960W_A, C1_08970W_A, C1_09070W_A, MNN47, C1_09560C_A, C1_09650W_A, CUB1, C1_10130W_A, C1_10820C_A, C1_11320C_A, C1_11780W_A, C1_11850W_A, POM1, MMS2, C1_12830C_A, C1_12840W_A, C1_12980W_A, C1_12990W_A, C1_13040C_A, C1_13190W_A, C1_13500C_A,
C1_13650C_A, C1_13810W_A, SMF13, C2_00490W_A, C2_00740C_A, C2_00760C_A, C2_00770W_A, C2_01340W_A, C2_01660C_A, C2_01690W_A, C2_01920C_A, C2_02550C_A, C2_02930C_A, C2_03140C_A, C2_03260W_A, C2_03760C_A, C2_03780C_A, C2_03800C_A, C2_03900C_A, C2_03910C_A, C2_04070C_A, RIM111, C2_04450W_A, C2_04480W_A, C2_04620W_A,
C2_05420C_A, C2_05560W_A, C2_05640W_A, C2_05760C_A, C2_05820W_A, C2_06400C_A, SKY2, C2_06620W_A, C2_06770W_A, C2_07410W_A, C2_07550W_A, C2_08100W_A, C2_08380C_A, C2_08390W_A, C2_08540C_A, C2_08620W_A, FPK1, C2_09550C_A, C2_09560C_A, C2_09710C_A, C2_09960W_A, C2_09980W_A, C2_10050W_A, C2_10800W_A, C3_00790W_A,
C3_01070C_A, C3_01280W_A, C3_01540W_A, C3_01820W_A, C3_01940C_A, C3_01950C_A, C3_02290W_A, C3_02770C_A, C3_02920W_A, C3_03380W_A, C3_03430C_A, C3_03440C_A, C3_03510C_A, C3_03760W_A, C3_04150W_A, C3_04410C_A, C3_04720C_A, C3_04920C_A, C3_04970C_A, C3_05250C_A, C3_05300C_A, C3_05360C_A, C3_05450C_A, C3_06140W_A, C3_06270C_A,
C3_06490W_A, C3_06560W_A, C3_06700C_A, C3_06860C_A, C3_06920W_A, C3_07430W_A, C3_07840C_A, C4_00500W_A, C4_00580W_A, C4_00590C_A, C4_00840W_A, C4_00950C_A, C4_01020C_A, C4_01570C_A, C4_01600C_A, C4_01630C_A, C4_01760W_A, C4_01960C_A, C4_01970W_A, GPI14, C4_02110W_A, C4_02860W_A, C4_03000C_A, MGM1, C4_03200C_A,
C4_03600C_A, C4_03710C_A, C4_03720C_A, C4_03810W_A, C4_03960W_A, C4_04160W_A, C4_04600C_A, C4_04620C_A, C4_04720W_A, C4_04990C_A, C4_05340W_A, C4_05380C_A, C4_05390W_A, C4_05900C_A, C4_06180C_A, TCA17, C4_06650W_A, C4_06660W_A, C4_06730C_A, C5_00090C_A, C5_00390C_A, C5_00750C_A, C5_01030W_A, C5_01090C_A, C5_01160C_A,
C5_01960C_A, C5_02190C_A, C5_02520W_A, C5_02560C_A, C5_02640W_A, C5_02690W_A, C5_03510C_A, C5_03870C_A, C5_03940C_A, C5_04960W_A, C5_05040W_A, C5_05200C_A, C5_05210W_A, C6_00220C_A, C6_00390W_A, GPX31, C6_00890W_A, AIP5, C6_01300W_A, C6_01420C_A, C6_02020C_A, C6_02450W_A, C6_02580W_A, C6_02790C_A, C6_03290W_A,
C6_03300C_A, C6_03320W_A, C6_03370W_A, C6_03390W_A, C6_03420W_A, C6_03520C_A, C6_03780C_A, C6_04340W_A, C6_04410C_A, C6_04480C_A, C7_00790W_A, C7_00880C_A, C7_00910C_A, MSC3, C7_01160C_A, C7_01230C_A, C7_01260W_A, C7_01650W_A, C7_01710W_A, C7_02370W_A, C7_02630W_A, C7_02670W_A, C7_02850W_A, C7_02920W_A, C7_03200C_A,
C7_03240W_A, C7_03280C_A, C7_03370C_A, C7_03410C_A, C7_03860W_A, CAF16, CAN1, CAN2, CAS1, CAT2, CBF1, CBP1, CCE1, CCH1, CDC12, CDR11, CHL4, CIRT4B, CLN3, CMK1, CM_00230W, CM_00240W, CM_00250W, CM_00340W, COB,
COX1, COX13, COX15, COX2, COX3A, COX5, COX7, COX9, CRG1, CRP1, CR_00270C_A, CR_00310C_A, CR_00500C_A, CR_00600C_A, CR_01180W_A, CR_01300W_A, CR_01440C_A, CR_02320W_A, CR_02570C_A, CR_02670C_A, CR_02800C_A, CR_03120W_A, CR_03190C_A, CR_03230W_A, CR_03260W_A,
CR_03470W_A, CR_04220C_A, CR_05030W_A, CR_05210W_A, CR_05310W_A, CR_05350W_A, CR_05370W_A, CR_05440W_A, CR_05470C_A, CR_05480W_A, CR_05750W_A, CR_06170W_A, CR_06220C_A, CR_06290C_A, HRD1, CR_06570C_A, CR_06620W_A, CR_06630W_A, CR_07140C_A, CR_07480W_A, CR_08140W_A, CR_08260C_A, CR_08550W_A, CR_09330C_A, CR_09500C_A,
CR_09530C_A, CR_09590W_A, CR_10020C_A, CSO99, CTA9, CUE5, CYB2, CYT1, DAK2, DAP1, DES1, DIT1, DOA1, DOS2, DQD1, DSL1, DUG3, DUR1,2, ECM21, ERD1, ERG1, ERG20, ERG251, ERG9, FAA21,
FBP1, FCY2, FGR17, FGR23, FKH2, FOX2, GAL1, GAL10, GAL7, GAP2, GAT1, GDE1, GDH2, GEF2, GLC3, GLK1, GLK4, GLN1, GLT1, GNP1, GOR1, GPH1, GPI1, GPM2, GPX3,
GRE3, GSG1, GSY1, GYP1, GYP7, GYP8, HEM13, HEM14, HGT6, HGT7, HHT1, HIS1, HMS1, HOM3, HRK1, HRT2, HSE1, HWP2, HXK2, HYM1, IDP2, IFE2, IFG3, IML2, INO1,
IRO1, ISN1, ITS1, ITS2, KEM1, KIC1, KIS2, LEU2, LEU42, LIG4, LYS12, LYS142, LYS5, MAE1, MAF1, MAK32, MCI4, MDH1, MED5, MEP1, MHP1, MIG1, MIT1, MNL1, MNN14,
MNN21, MNN22, MOH1, MON2, MSN5, MSO1, NAD1, NAD2, NAD4, NAD4L, NAD5, NAD6, NPR1, NTH1, NUO1, OFD1, OPT3, ORF298, OSM1, OSM2, OXR1, PCK1, PCL7, PCT1, PDK2,
PDX1, PDX3, PEX11, PEX12, PEX5, PEX6, PFK1, PFK2, PFK26, PGM2, PHO15, PHO87, PKH3, PLC1, PMT4, PMT6, POS5, POX1-3, PRB1, PRC2, PRD1, PRR2, PSA2, PSF2, PSP1,
PSY2, PTC4, PXA1, PYC2, QCR7, QCR8, QDR1, RAD16, RDN18, RDN25, RDN5, RDN58, REG1, RGD3, RGT1, RHD1, RIB3, RIM11, ROB1, RPR1, RRNL, RRNS, RTT101, RVS162, SAM51,
SCO1, SCR1, SCS7, SDH12, SDH2, SDS24, SEC2, SEC5, SEC8, SHA3, SIS1, SLA1, SLA2, SLD1, SMC2, SMF3, SMI1, SNF4, SNR52, SNR6, SOD6, SRB8, SSY1, STF2, STP1,
STR2, SUC1, SUR2, SUT1, SYG1, TAF4, TAR1, TGL99, THR1, THR4, TPD3, TPK2, TPS1, TPS2, TRS20, UBC8, UBP13, UCF1, ULP2, UPC2, URA3, VPH1, VPH2, VPS16, VPS34,
VPS36, VTC4, WSC4, XKS1, YAK1, YHB1, YKE2, YME1, YPS7, YTH1, ZCF15, ZCF21, ZCF23, ZSF1, tA(AGC)2, tA(AGC)4, tA(AGC)5, tA(UGC)1, tA(UGC)2, tA(UGC)3mt, tC(GCA)1, tC(GCA)2, tC(GCA)3mt, tD(GUC)8mt, tE(CUC)1,
tE(UUC)2, tE(UUC)3, tE(UUC)4, tE(UUC)5, tF(GAA)1, tF(GAA)2, tF(GAA)3, tF(GAA)4, tF(GAA)5, tG(CCC)1, tG(GCC)3, tG(GCC)4, tG(UCC)3mt, tH(GUG)1, tH(GUG)3, tI(AAU)3, tI(UAU)1, tK(CUU)2, tK(UUU)1, tK(UUU)5, tL(AAG)1, tL(AAG)2, tL(CAA)1, tL(CAA)2, tL(CAA)6,
tM(CAU)5mt, tP(AGG)1, tP(UGG)1, tP(UGG)2, tP(UGG)4, tP(UGG)5, tQ(CUG)1, tQ(UUG)5, tR(UCU)1, tR(UCU)2, tR(UCU)3, tR(UCU)5, tS(CGA)1, tS(GCU)3mt, tS(UGA)2, tS(UGA)4mt, tV(AAC)2, tV(AAC)4, tV(AAC)5, tV(AAC)6, tV(CAC)1, tV(UAC)1, tW(CCA)1, tW(CCA)2, tY(GUA)1,
tY(GUA)2

RNA-seq analysis - WT vs TF Deletion (indirect evidence; PMID 27932543). Strain SN250. Condition: Overnight cultures were resuspended to OD600 = 0.1 in YPD, and allowed to grow for 4–6 hr to reach midexponential phase (OD600 = 0.6–0.8). Cells were cold methanol quenched 5 min post the addition of 5 mM H2O2.The expression of the diferent strains were profiled upon exposure to 5 mM H2O2 after 5 min. Transcription factor gene deletion. Genes negatively regulated (737):
ABC1, ABP140, ACO1, AGP3, ALP1, ALR1, ALS1, ALS2, ALS4, ALS5, APN2, ARO9, ARR3, ARX1, ASR1, ASR2, ATP20, ATX1, BAS1, BDF1, BEM2, BGL2, BIO2, BMS1, BMT1,
BMT3, BRE1, BRF1, BRG1, BUD21, BUD22, BUD23, BUD31, C1_00270W_A, C1_00310W_A, C1_00540C_A, C1_01130W_A, C1_01160C_A, HOT1, C1_01470W_A, C1_01510W_A, C1_01680C_A, C1_02430C_A, C1_02450C_A, PMP5, C1_02850W_A, C1_03830C_A, C1_04040C_A, C1_04350C_A, C1_04510W_A,
C1_04600C_A, C1_04710C_A, C1_04720W_A, C1_05210C_A, C1_05360C_A, C1_05380C_A, C1_06070W_A, C1_06540C_A, C1_06760C_A, C1_06800W_A, C1_06890C_A, C1_07090C_A, C1_07130C_A, C1_07490C_A, C1_07790C_A, C1_07950C_A, C1_07960W_A, C1_07990C_A, C1_08110W_A, C1_08900W_A, C1_09040C_A, C1_09210C_A, C1_09320C_A, C1_09330W_A, C1_09430W_A,
C1_09710C_A, C1_09790C_A, C1_10200C_A, C1_10310W_A, C1_10340W_A, C1_10360C_A, C1_10440W_A, C1_10620W_A, C1_10880W_A, C1_10950C_A, C1_10970W_A, C1_11000C_A, C1_11090C_A, C1_11270W_A, C1_11560C_A, C1_11690W_A, C1_11770C_A, C1_11880W_A, C1_12060C_A, C1_12070C_A, C1_12350W_A, C1_12440W_A, C1_12570C_A, C1_12680W_A, C1_12910W_A,
C1_13060C_A, C1_13130C_A, C1_13380W_A, C1_13720W_A, C1_13820C_A, ZMS1, C1_14080W_A, AEP3, HMA1, C2_00410C_A, C2_00600C_A, C2_00860C_A, C2_01060C_A, C2_01870C_A, C2_02120W_A, C2_02170W_A, C2_02490C_A, C2_02720W_A, C2_03000C_A, C2_03110W_A, C2_03130W_A, C2_04080W_A, C2_04120C_A, C2_04570W_A, C2_04700C_A,
C2_04820W_A, C2_05060C_A, C2_05160C_A, C2_05270W_A, C2_05300C_A, C2_05520W_A, C2_05580W_A, C2_05750W_A, C2_05830C_A, C2_05840W_A, C2_05910W_A, C2_05960C_A, C2_06440C_A, C2_06480W_A, C2_06800C_A, ZTA1, C2_07280W_A, C2_07580W_A, C2_07810W_A, C2_08180C_A, C2_08200W_A, C2_08420W_A, C2_08530C_A, C2_09160W_A, PPR11,
C2_09500W_A, C2_09510C_A, C2_09660W_A, C2_09880C_A, PPR7, C2_10730W_A, C2_10740C_A, C2_10810W_A, C2_10820C_A, C3_00030C_A, C3_00530C_A, C3_00640W_A, C3_00660W_A, C3_01430W_A, C3_01520C_A, C3_01560W_A, C3_02020W_A, C3_02040C_A, C3_02140C_A, C3_02350W_A, C3_02710W_A, C3_02870C_A, C3_03110W_A, MSL5, C3_03370C_A,
C3_04370C_A, SNU13, C3_04510W_A, C3_04840C_A, C3_05140C_A, C3_05150W_A, C3_05160C_A, C3_05320W_A, C3_05380W_A, C3_06370C_A, C3_06390W_A, C3_06740W_A, C3_06760W_A, C3_06830C_A, C3_07390C_A, C3_07400W_A, C3_07450C_A, C3_07600W_A, C3_07650C_A, C3_07800C_A, C3_07900C_A, C4_00490W_A, C4_00690C_A, C4_00810C_A, C4_01420W_A,
C4_01500W_A, C4_01820C_A, C4_02260C_A, C4_02340W_A, C4_02720C_A, C4_02740W_A, C4_02780W_A, C4_02850W_A, C4_03140C_A, C4_03190W_A, C4_03700W_A, C4_03740W_A, C4_03830W_A, SAK1, C4_04520W_A, C4_04810C_A, C4_05010W_A, C4_05230C_A, C4_05260W_A, C4_05330C_A, C4_05400C_A, C4_05650W_A, C4_06090C_A, C4_06210C_A, C4_06680C_A,
C4_06710W_A, C4_06790W_A, C4_06850C_A, MNN46, BRR2, C4_07140W_A, C4_07150W_A, C5_00030W_A, C5_00130C_A, C5_00310C_A, DNF2, C5_00790C_A, C5_01070C_A, C5_02010C_A, C5_02070C_A, C5_02110W_A, C5_02320C_A, C5_02590C_A, C5_02730C_A, RUT1, C5_03170C_A, C5_03530C_A, C5_03550W_A, C5_03810C_A, C5_03920C_A,
C5_04350C_A, C5_04470C_A, C5_04900C_A, C5_04910W_A, C5_05340W_A, C6_00640C_A, AEP1, C6_01040C_A, C6_01350W_A, C6_01360W_A, C6_01870C_A, C6_01890C_A, C6_02090C_A, C6_02230W_A, C6_02290C_A, C6_02310W_A, C6_02350C_A, C6_02370C_A, C6_02380W_A, C6_02430W_A, C6_02480W_A, C6_02690C_A, C6_03210C_A, C6_03380W_A, C6_03440W_A,
C6_03540W_A, C6_04530C_A, C7_00190W_A, C7_00310C_A, C7_00330C_A, C7_00490C_A, C7_00770W_A, C7_01000C_A, C7_01020C_A, C7_01030C_A, C7_01150W_A, C7_01170C_A, C7_01210C_A, C7_01270C_A, C7_01430C_A, C7_01660C_A, C7_01680C_A, C7_02100W_A, C7_02340C_A, C7_02460C_A, DOA10, C7_03270W_A, C7_03350C_A, C7_03400C_A, C7_03590C_A,
C7_03850W_A, C7_03990C_A, C7_04200C_A, CAP1, CAT1, CCC1, CCC2, CCP1, CCW14, CDC5, CDR1, CDR2, CFL2, CFL5, CGT1, CHO1, CHR1, CHS3, CHS7, CHT3, CIC1, CIP1, CIT1, CKA1, CLG1,
CNS1, CRD2, CRZ2, CR_00090C_A, CR_00290W_A, CR_00460C_A, CR_00570W_A, CR_00910W_A, CR_01410C_A, CR_01420W_A, PRP24, CR_01780W_A, BIO4, BIO3, CR_02030C_A, CR_02120C_A, CR_02550C_A, CR_02700W_A, CR_02780W_A, CR_02890C_A, VHT1, CR_03360W_A, CR_03540W_A, CR_03710C_A, CR_03840C_A,
CR_03940W_A, CR_03950W_A, CR_04110W_A, CR_04160C_A, CR_04170W_A, CR_04240C_A, CR_04300W_A, CR_04560C_A, CR_04750W_A, CR_05550C_A, CR_06040W_A, CR_06070W_A, CR_06140W_A, CR_06230W_A, CR_06510W_A, CR_06680C_A, CR_07030C_A, CR_07080W_A, CR_07320C_A, FUN30, CR_07740W_A, DBP6, CR_08110W_A, CR_08500W_A, CR_08640C_A,
CR_08900C_A, CR_08940W_A, CR_09140C_A, CR_09740W_A, CR_09800C_A, CR_09830W_A, CR_10170C_A, CR_10260W_A, CR_10400W_A, CR_10410C_A, CR_10470C_A, CR_10730C_A, CR_10810C_A, CSH1, CSI2, CSR1, CTA8, CTR1, CWC22, CYC3, CYS3, DAD4, DBF4, DBP2, DBP3,
DBP7, DBP8, DED1, DIM1, DIP2, DNA2, DOT4, DOT6, DRG1, DRS1, DUS4, EBP1, ECM1, ECM331, ELF1, ELP3, ENA21, ENG1, ENP1, ENP2, ERB1, ERG25, ERG5, ERV1, EST1,
FAA4, FAL1, FCR1, FCY24, FEN1, FET99, FGR41, FLC3, FLU1, FRE10, FRE9, FRP1, FTH2, FUM12, FYV5, GAD1, GAL4, GAP4, GCD11, GCD7, GCN3, GCN4, GCS1, GDA1, GIN4,
GLR1, GLX3, GND1, GPM1, GRE2, GRF10, GRP2, GSC1, GST1, GUK1, GUT1, GUT2, HAP2, HAP3, HAP43, HAS1, HBR3, HCA4, HCR1, HEM1, HEM3, HGH1, HGT10, HHT21, HIT1,
HMG1, HMX1, BIO5, HSP12, HST3, HTA2, HTS1, ICL1, IDH2, IFH1, IFR2, IHD2, IMP4, IPP1, ISA1, ISU1, ISW2, JIP5, KRE1, KRE30, KRR1, KTI12, LAS1, LCB4, LRG1,
LTV1, MAK16, MAK21, MAK5, MCD1, MCM6, MDR1, MEF2, MET1, MET10, MET14, MET15, MET16, MET3, MIS12, MLS1, MLT1, MPP10, MRF1, MRPL3, MRPS9, MRR1, MRS4, MSS116, MSU1,
MTG1, MTG2, MTM1, MTS1, MUP1, MXR1, NAG3, NAM7, NAN1, NAR1, NBP35, NCE102, NCE103, NCS2, NDT80, NIP7, NMA111, NMD3, NOC2, NOC4, NOG1, NOP1, NOP13, NOP14, NOP15,
NOP4, NOP5, NOP6, NOP8, NOT3, NRM1, NSA1, NSA2, NSP1, OPT8, OPY2, OYE2, OYE22, OYE23, OYE32, PAM17, PDR16, PEL1, PES1, PET127, PET9, PGA32, PGA38, PGA6, PGA7,
PHM7, PHO113, PIF1, PIL1, POL1, POP3, POP4, PPT1, PRN1, PRN3, PRN4, PRP8, PRS1, PRS5, PRT1, PST3, PTC2, PTH2, PTK2, PUS7, PWP1, PWP2, PZF1, QDR2, RAS1,
RAT1, RBR1, RBR2, RBT5, RCL1, REI1, RFC4, RFG1, RIB1, RIO2, RIT1, RIX7, RLI1, RLM1, RLP24, RMP1, RMS1, ROA1, ROD1, RPA12, RPA135, RPA190, RPA34, RPB8, RPC10,
RPC11, RPC19, RPC40, RPC53, RPF1, RPF2, RPL14, RPL18, RPL23A, RPL5, RPL7, RPL82, RPO26, RPO41, RPP1, RPS12, RPS13, RPS19A, RRN11, RRN3, RRP15, RRP42, RRP6, RRP8, RRP9,
RRS1, RSM22, RTA2, RTA3, SAC7, SAL6, SAS10, SCH9, SDA1, SEF1, SEF2, SEN1, SEN2, SEO1, SET6, SGD1, SIM1, SIT1, SMM1, SNM1, SNQ2, SOD2, SOD3, SOF1, SOU1,
SPB1, SPB4, SPE2, SPO7, SRP40, SSF1, STD1, STE23, STP4, SUI2, SUI3, TAL1, TBF1, TBP1, TCC1, TDH3, TES1, TIF3, TIM23, TIM8, TNA1, TPO3, TPO4, TRM1, TRM2,
TRP99, TRR1, TRX1, TSA1, TSA1B, TSR1, TSR2, TTR1, UBA2, UBP1, UTP13, UTP15, UTP18, UTP20, UTP21, UTP22, UTP4, UTP5, UTP8, UTP9, VRG4, WH11, XOG1, YCP4, YDJ1,
YIM1, YMX6, YOR1, YTM1, YVH1, ZCF1, ZCF20, ZCF29, ZCF35, ZCF39, ZPR1, ZRT2

RNA-seq analysis - WT vs TF Deletion (indirect evidence; PMID 27932543). Strain SN250. Condition: Overnight cultures were resuspended to OD600 = 0.1 in YPD, and allowed to grow for 4–6 hr to reach midexponential phase (OD600 = 0.6–0.8). Cells were cold methanol quenched right before the addition of 5 mM H2O2. The expression of the diferent strains were profiled upon exposure to 5 mM H2O2. Transcription factor gene deletion. Genes positively regulated (250):
ACH1, ACO1, ACO2, ACS2, ADAEC, ALD5, ALI1, ALT1, AMO2, ARO1, ARO3, ARO8, ASG1, ASN1, ATF1, ATO2, BLP1, BUB3, C1_00200C_A, GAC1, C1_01250W_A, NRI2, C1_03400W_A, C1_03940W_A, C1_04590W_A,
C1_05160C_A, C1_05540C_A, C1_08350C_A, C1_08490W_A, C1_08610C_A, C1_09020W_A, C1_09210C_A, C1_10360C_A, C1_10840C_A, C1_11080W_A, C1_11320C_A, C1_11850W_A, C1_12910W_A, SMF13, C1_14200W_A, C2_01660C_A, C2_01690W_A, C2_01750C_A, C2_03170W_A, RIM111, C2_06040C_A, SKY2, C2_08390W_A, C2_09070C_A, C2_09710C_A,
C3_01610W_A, C3_01950C_A, C3_05360C_A, C3_05760W_A, C3_06700C_A, C3_07280C_A, SMF11, C4_01570C_A, C4_01760W_A, C4_03600C_A, C4_03960W_A, C4_04160W_A, C4_04720W_A, C4_05390W_A, C5_00390C_A, C5_01030W_A, C5_01960C_A, C5_03510C_A, C5_04180W_A, C5_05040W_A, COR1, GPX31, C6_00890W_A, C6_01360W_A, C6_01450C_A,
C6_01780C_A, C6_03370W_A, C6_04410C_A, C7_00310C_A, C7_00350C_A, C7_01700W_A, C7_03200C_A, CAN3, CAT2, CBF1, CDC34, CDR4, CFL2, CFL4, CIT1, COX15, COX4, COX5, CPH2, CRC1, CRG1, CRP1, CR_01440C_A, CR_02570C_A, CR_03250C_A,
CR_03400W_A, CR_04820W_A, CR_04860C_A, CR_05330W_A, MDM36, CR_07830C_A, CR_07840C_A, CR_08610W_A, CR_09750C_A, CR_10140W_A, CTA26, CUP9, CYC1, CYT1, DAP1, DEF1, DUR1,2, EAF6, EHT1, ERG251, ERG28, FAA21, FAD1, FCR1, FCY21,
FESUR1, FET31, FMA1, FOX2, FRP3, FRP6, FTR1, FUM12, GAL1, GAL10, GAL4, GAL7, GDH2, GLC3, GLT1, GLY1, GNP1, GPD1, GPD2, GPX2, GYP1, HAK1, HAP41, HGT6, HGT7,
HGT8, HIS1, HIS4, HMS1, HNM1, HOM3, HRT2, HSP104, HSP60, HXK2, IDH2, IDP2, ILV3, INO1, IPT1, IRO1, ISN1, KGD2, KIS2, KSP1, LEU2, LYS1, LYS2, LYS22, LYS4,
LYS9, MAE1, MAF1, MDH1, MDH1-1, MDN1, MET2, MGE1, MIG1, MSN4, NDE1, NDH51, NRG1, NUC2, OPT1, OSM2, PCK1, PDE2, PDX1, PET9, PEX5, PEX6, PHO15, PHO87, PMA1,
POS5, POX1-3, PRO2, PTC4, PTC8, PTR22, PXA1, PYC2, QCR2, QCR8, QDR1, RIM11, RIM20, RIP1, ROB1, SBA1, SDH12, SDH2, SDS24, SER1, SER33, SFT2, SHA3, SIS1, SNF4,
SOD4, SPT23, SRR1, SSA2, SSC1, STI1, STP1, STP4, SUT1, SYG1, TEC1, TPO3, TPO4, TUF1, TYE7, UBP13, UCF1, UPC2, URA3, XKS1, YHB1, YNK1, YTH1, ZCF15, ZSF1

RNA-seq analysis - WT vs TF Deletion (indirect evidence; PMID 27932543). Strain SN250. Condition: Overnight cultures were resuspended to OD600 = 0.1 in YPD, and allowed to grow for 4–6 hr to reach midexponential phase (OD600 = 0.6–0.8). Cells were cold methanol quenched 15 min post the addition of 5 mM H2O2. The expression of the diferent strains were profiled upon exposure to 5 mM H2O2, after 15 min. Transcription factor gene deletion. Genes negatively regulated (377):
ACO1, ADP1, AFG1, AFG3, AGP3, AKL1, ALP1, ALS1, ALS7, APG7, APR1, ARL1, ARO8, ARO9, ARR3, ASR1, ASR2, ASR3, ATF1, ATG1, ATG15, ATG9, ATM1, ATS1, AUT7,
BBC1, BCR1, BLM3, BMS1, BRG1, C1_00270W_A, C1_01040W_A, C1_01130W_A, C1_01340C_A, C1_01590C_A, C1_02000W_A, C1_02320C_A, C1_02390W_A, ATG17, C1_03270W_A, C1_04640W_A, C1_04700C_A, C1_05370C_A, C1_05440C_A, C1_06390W_A, C1_06530C_A, C1_06660W_A, C1_06910C_A, C1_07440W_A, C1_07990C_A,
OSH2, C1_08770W_A, C1_10230C_A, C1_10310W_A, C1_10410W_A, C1_10730W_A, C1_11000C_A, C1_11150W_A, C1_11200W_A, C1_11610C_A, C1_11690W_A, C1_11890W_A, C1_12670C_A, RIB7, C1_13430C_A, ZMS1, C1_14030W_A, C1_14250C_A, C1_14450C_A, RPN11, C2_00290W_A, C2_00700W_A, C2_00860C_A, C2_01530C_A, C2_01540W_A,
C2_01630W_A, C2_01920C_A, C2_01930C_A, C2_02520W_A, C2_02550C_A, C2_02580W_A, BNA32, C2_02650C_A, ECS3, BNA31, C2_04080W_A, C2_04120C_A, C2_04490W_A, C2_04570W_A, C2_06780C_A, C2_06800C_A, C2_06890C_A, C2_07640W_A, C2_08330W_A, C2_08830W_A, RPN12, C2_09620W_A, C2_09930W_A, C2_09960W_A, C2_10740C_A,
C3_00030C_A, EIS1, C3_01130C_A, C3_01560W_A, PAL1, C3_02630C_A, C3_03190C_A, C3_03570C_A, C3_03680W_A, C3_04170W_A, C3_04330C_A, C3_04720C_A, C3_04840C_A, C3_05110W_A, C3_05410W_A, C3_05430W_A, C3_06370C_A, C3_06390W_A, C3_06760W_A, C3_07630C_A, C4_00320C_A, C4_00690C_A, C4_01290W_A, ATG11, C4_02620C_A,
C4_02690W_A, C4_02700W_A, C4_02920W_A, MGM1, C4_04180C_A, C4_04190C_A, C4_04200C_A, C4_05160C_A, C4_05400C_A, C4_05810W_A, C4_06210C_A, C4_06420W_A, C4_06650W_A, C4_06770W_A, C5_00580W_A, C5_01430C_A, C5_01440C_A, C5_02110W_A, C5_03150W_A, C5_03170C_A, C5_03490C_A, C5_04470C_A, C5_04870W_A, C5_05180W_A, C5_05360C_A,
